cytochrome bd-I terminal oxidase

Organism: Escherichia coli K-12
Cofactors: ferroheme b, Heme D

Subunits:
Cytochrome d ubiquinol oxidase subunit 1 (cydA, UniProt P0ABJ9), EC 1.10.3.14. Energy production and conversion. Cytochrome d terminal oxidase complex is the component of the aerobic respiratory chain of E.coli that predominates when cells are grown at low aeration.
Cytochrome d ubiquinol oxidase subunit 2 (cydB, UniProt P0ABK2), EC 1.10.3.14. Involved in oxidation-reduction process. Cytochrome d terminal oxidase complex is the component of the aerobic respiratory chain of E.coli that predominates when cells are grown at low aeration.
cytochrome bd-I terminal oxidase - CydX subunit (cydX, UniProt P56100), EC 1.10.3.14. Required for correct functioning of cytochrome bd-I oxidase. This protein and AppX may have some functional overlap.

Reactions catalysed:
Oxygen + 4 Hydrogen Ion + Electron => 2 Water

Transport:
2 Ubiquinol-1 [Inner Membrane] + Oxygen [Cytosol] + 4 Hydrogen Ion [Cytosol] => 2 Ubiquinone-1 [Inner Membrane] + 2 Water [Cytosol] + 4 Hydrogen Ion [Periplasmic Space]; enzyme in Inner Membrane